MNXR155548: Diacylglycerol acylhydrolase (16:0/16:1(9Z))

Reaction: 1,2-Diacyl-sn-glycerol(16:0/16:1(9Z)) (MNXM1091511) + H2O (WATER) = (9Z)-hexadecenoate (MNXM1107900) + 1-monoacylglycerol (16:0) (MNXM147358)
Not balanced or not checked.

The same reaction in each source database:
- BiGG DAGAH_PALM_HDE_c (Diacylglycerol acylhydrolase (16:0/16:1(9Z))): H+ + Hexadecenoate (n-C16:1) + 1-monoacylglycerol (16:0) = H2O H2O + 1,2-Diacyl-sn-glycerol(16:0/16:1(9Z))
